Membrane lipid metabolism: steps and enzymes across species

Class: Membrane lipid metabolism. Curated in 1 organisms.

Members:
- GMGT synthase (EC 1.-.-.-), 1 protein: GDGT-0 + AH2 + 2 S-adenosyl-L-methionine = GMGT-0 + 2 5'-deoxyadenosine + 2 L-methionine + A + 2 H(+)
